Organism: Homo sapiens

Regulation collected from pathway and interaction resources:
1. ATM (Serine-protein kinase ATM) acts on [this gene product] [SPIKE; PMID 17525332]
2. FOXP3 (Forkhead box protein P3) regulates transcription of [this gene product] [HTRIdb; PMID 20554955]
3. Binding partners, no direction known: LSM3 [HINT, HPRD, SPIKE; PMID 33961781, 15231747, 17145710]; MTUS2 [HuRI, IntAct; PMID 31515488, 32296183]; YWHAE [HINT, IntAct, SPIKE; PMID 35271311, 20936779]; YWHAG [HINT, IntAct, SPIKE; PMID 33961781, 20936779]

Intercellular roles and location: intracellular

Target: CEP95
Identifier: Q96GE4
Protein name: Centrosomal protein of 95 kDa